MNXR180985: quinate dehydrogenase (quinone)

Reaction: ubiquinol-10 (MNXM1108515) + 3-dehydroquinate (MNXM736874) = ubiquinone-10 (MNXM1364539) + L-quinate (MNXM736788)
Mass and charge balanced.
Compounds:
- ubiquinol-10 (MNXM1108515; chebi:64183), C59H92O4, charge 0, SMILES COC1=C(O)C(C)=C(C/C=C(\C)CC/C=C(\C)CC/C=C(\C)CC/C=C(\C)CC/C=C(\C)CC/C=C(\C)CC/C=C(\C)CC/C=C(\C)CC/C=C(\C)CCC=C(C)C)C(O)=C1OC
- 3-dehydroquinate (MNXM736874; chebi:32364), C7H9O6, charge -1, SMILES O=C1C[C@@](O)(C(=O)[O-])C[C@@H](O)[C@@H]1O
- ubiquinone-10 (MNXM1364539; chebi:46245), C59H90O4, charge 0, SMILES COC1=C(OC)C(=O)C(C/C=C(\C)CC/C=C(\C)CC/C=C(\C)CC/C=C(\C)CC/C=C(\C)CC/C=C(\C)CC/C=C(\C)CC/C=C(\C)CC/C=C(\C)CCC=C(C)C)=C(C)C1=O
- L-quinate (MNXM736788; chebi:29751), C7H11O6, charge -1, SMILES O=C([O-])[C@]1(O)C[C@@H](O)[C@@H](O)[C@H](O)C1
EC numbers: 1.1.5.8 (quinate/shikimate dehydrogenase (quinone))

The same reaction in each source database:
- ModelSEED rxn35598 (quinate dehydrogenase (quinone); 1.1.99.25-RXN.c.metaexp.CPD-9958_UBIQUINONE-10; NAD(P)+-independent quinate dehydrogenase; quinate:pyrroloquinoline-quinone 5-oxidoreductase; quinate:quinol 3-oxidoreductase): Quinate + Ubidecarenone = 5-Dehydroquinate + ubiquinol(10)
- ModelSEED rxn35605 (quinate dehydrogenase (quinone); 1.1.99.25-RXN.e.metaexp.CPD-9958_UBIQUINONE-10; NAD(P)+-independent quinate dehydrogenase; quinate:pyrroloquinoline-quinone 5-oxidoreductase; quinate:quinol 3-oxidoreductase): Quinate + Ubidecarenone = 5-Dehydroquinate + ubiquinol(10)
